BAMBI
Organism: Homo sapiens
Protein name: BMP and activin membrane-bound inhibitor homolog

Receptors in cell-cell communication lists:
1. ACVR1+ACVR2A: listed by OmniPath ligrecextra; inhibition
2. ACVR1+ACVR2B: listed by OmniPath ligrecextra; inhibition
3. ACVR1+BMPR2: listed by OmniPath ligrecextra; inhibition
4. ACVR1B+ACVR2A: listed by OmniPath ligrecextra; inhibition
5. ACVR1B+ACVR2B: listed by OmniPath ligrecextra; inhibition
6. ACVR1B+TGFBR2: listed by OmniPath ligrecextra; inhibition
7. ACVR1C+ACVR2A: listed by OmniPath ligrecextra; inhibition
8. ACVR1C+ACVR2B: listed by OmniPath ligrecextra; inhibition
9. ACVR1C+TGFBR2: listed by OmniPath ligrecextra; inhibition
10. ACVR2A (Activin receptor type-2A): listed by OmniPath ligrecextra; inhibition
11. ACVR2A+BMPR1A: listed by OmniPath ligrecextra; inhibition
12. ACVR2A+BMPR1B: listed by OmniPath ligrecextra; inhibition
13. ACVR2B (Activin receptor type-2B): listed by OmniPath ligrecextra; inhibition
14. ACVR2B+BMPR1A: listed by OmniPath ligrecextra; inhibition
15. ACVR2B+BMPR1B: listed by OmniPath ligrecextra; inhibition
16. BMPR1A+BMPR2: listed by OmniPath ligrecextra; inhibition
17. BMPR1B+BMPR2: listed by OmniPath ligrecextra; inhibition
18. FZD1+LRP5: listed by OmniPath ligrecextra; stimulation
19. FZD1+LRP6: listed by OmniPath ligrecextra; stimulation
20. FZD10+LRP5: listed by OmniPath ligrecextra; stimulation
21. FZD10+LRP6: listed by OmniPath ligrecextra; stimulation
22. FZD2+LRP5: listed by OmniPath ligrecextra; stimulation
23. FZD2+LRP6: listed by OmniPath ligrecextra; stimulation
24. FZD3+LRP5: listed by OmniPath ligrecextra; stimulation
25. FZD3+LRP6: listed by OmniPath ligrecextra; stimulation
26. FZD4+LRP5: listed by OmniPath ligrecextra; stimulation
27. FZD4+LRP6: listed by OmniPath ligrecextra; stimulation
28. FZD5+LRP5: listed by OmniPath ligrecextra; stimulation
29. FZD5+LRP6: listed by OmniPath ligrecextra; stimulation
30. FZD6+LRP5: listed by OmniPath ligrecextra; stimulation
31. FZD6+LRP6: listed by OmniPath ligrecextra; stimulation
32. FZD7+LRP5: listed by OmniPath ligrecextra; stimulation
33. FZD7+LRP6: listed by OmniPath ligrecextra; stimulation
34. FZD8+LRP5: listed by OmniPath ligrecextra; stimulation
35. FZD8+LRP6: listed by OmniPath ligrecextra; stimulation
36. FZD9+LRP5: listed by OmniPath ligrecextra; stimulation
37. FZD9+LRP6: listed by OmniPath ligrecextra; stimulation
38. TGFBR1+TGFBR2: listed by OmniPath ligrecextra; inhibition